Late SARS-CoV-2 Infection Events

Organism: Homo sapiens
Source: Reactome R-HSA-9772573

Parent pathway: SARS-CoV-2 Infection
Sub-pathways:
- Translation of Structural Proteins
- Virion Assembly and Release
- Induction of Cell-Cell Fusion
- Translation of Accessory Proteins

The coronavirus virion consists of structural proteins, namely spike (S), envelope (E), membrane (M), nucleocapsid (N) and, for some betacoronaviruses, haemagglutinin-esterase. The positive-sense, single-stranded RNA genome (+ssRNA) is encapsidated by N, whereas M and E ensure its incorporation in the viral particle during the assembly process. S trimers protrude from the host-derived viral envelope and provide specificity for cellular entry receptors. SARS-CoV-2 particles bind to angiotensin-converting enzyme 2 (ACE2) cellular receptors and together with host factors (such as the cell surface serine protease TMPRSS2), promote viral uptake and fusion at the cellular or endosomal membrane. Following entry, the release and uncoating of the incoming genomic RNA subject it to the immediate translation of two large open reading frames, ORF1a and ORF1b. ORF1a and ORF1b encode 1516 non-structural proteins (nsp), of which 15 compose the viral replication and transcription complex (RTC) that includes, amongst others, RNA-processing and RNA-modifying enzymes and an RNA proofreading function necessary for maintaining the integrity of the >30kb coronavirus genome. ORFs that encode structural proteins and interspersed ORFs that encode accessory proteins are transcribed from the 3' one-third of the genome to form a nested set of subgenomic mRNAs (sg mRNAs). The resulting polyproteins pp1a and pp1ab are co-translationally and post-translationally processed into the individual non-structural proteins (nsps) that form the viral replication and transcription complex. Concordant with the expression of nsps, the biogenesis of viral replication organelles consisting of characteristic perinuclear double-membrane vesicles (DMVs), convoluted membranes (CMs) and small open double-membrane spherules (DMSs) create a protective microenvironment for viral genomic RNA replication and transcription of subgenomic mRNAs comprising the characteristic nested set of coronavirus mRNAs. Translated structural proteins translocate into endoplasmic reticulum (ER) membranes and transit through the ER-to-Golgi intermediate compartment (ERGIC), where interaction with N-encapsidated, newly produced genomic RNA results in budding into the lumen of secretory vesicular compartments. Finally, virions are secreted from the infected cell by exocytosis. A successful intracellular coronavirus life cycle invariably relies on critical molecular interactions with host proteins that are repurposed to support the requirements of the virus. This includes host factors required for virus entry (such as the entry receptor and host cell proteases), factors required for viral RNA synthesis and virus assembly (such as ER and Golgi components and associated vesicular trafficking pathways) and factors required for the translation of viral mRNAs (such as critical translational initiation factors)
References, PMID: 33116300, 12730501

Participating genes (sub-pathways included) (74): ACE2, ANO1, ANO10, ANO2, ANO3, ANO4, ANO5, ANO6, ANO7, ANO8, ANO9, CANX, CSNK1A1, DAD1, DDOST, EDEM2, FURIN, FUT8, GALNT1, GANAB, GOLGA7, GSK3A, GSK3B, MAGT1, MAN1B1, MAN2A1, MGAT1, MGAT2, MGAT4A, MGAT4B, MGAT4C, MGAT5, MOGS, OST4, OSTC, PARP10, PARP14, PARP16, PARP4, PARP6, PARP8, PARP9, PRKCSH, PRMT1, RPN1, RPN2, RPS27A, SRPK1, SRPK2, ST3GAL1, ST3GAL2, ST3GAL3, ST3GAL4, ST6GAL1, ST6GALNAC2, ST6GALNAC3, ST6GALNAC4, STT3A, STT3B, SUMO1, TMEM258, TMPRSS2, TUSC3, UBA52, UBB, UBC, UBE2I, ZDHHC11, ZDHHC2, ZDHHC20, ZDHHC3, ZDHHC5, ZDHHC8, ZDHHC9
Severe acute respiratory syndrome coronavirus 2 genes: 3a, 6, 7a, 8, 9b, E, M, MN908947.3, N, S